Chitosan
Bos taurus, Comparative Toxicogenomics Database, MeSH D048271

Interactions in context:
- [Chitosan co-treated with Polylactic Acid-Polyglycolic Acid Copolymer] results in increased expression of ACAN mRNA (PMID 17607738)
- [Chitosan co-treated with Polylactic Acid-Polyglycolic Acid Copolymer] results in increased expression of COL2A1 mRNA (PMID 17607738)
